An enzyme

Name of this enzyme: Deleted entry
EC 3.4.99.3
Class: Hydrolases > Acting on peptide bonds (peptidases) > Endopeptidases of unknown catalytic mechanism (sub-subclass is currently empty)

[Comment]
- Deleted entry: angiotensinase

[History]
- EC 3.4.99.3 created 1972, deleted 1992
